Complex: Replication fork protection complex
Organism: Saccharomyces cerevisiae S288C
Complex Portal accession: CPX-1673
Also called: FPC complex; TOF1-CSM3 complex

Required for chromosome segregation during meiosis and DNA damage repair. Acts at the intra-S-phase checkpoint pathway to stabilize stalled replication forks by maintaining the replisome at the arrested sites. Coordinates leading and lagging strand synthesis and moves with the replication fork, transfering cohesin from the front of the fork to the newly synthesized DNA. Stabilizes replication forks in a configuration that is recognized by replication checkpoint sensors and protects stalled replication forks against the fork-releasing activity of RRM3 helicase. The complex recruits the checkpoint mediator MRC1 (P25588) to the replisome to perform its checkpoint function.

Properties: The central core of the complex is a capped alpha-helical repeat, where a tetrahelical bundle from the middle of CSM3 caps the armadillo repeat fold of the N-terminus of TOF1. Outside of this core, the proteins are mostly unstructured.

Gene Ontology: replication fork protection complex (GO:0031298); DNA repair (GO:0006281); nuclear replication fork (GO:0043596); nucleus (GO:0005634)

Components:
TOF1 (Topoisomerase 1-associated factor 1, UniProt P53840)
CSM3 (Chromosome segregation in meiosis protein 3, UniProt Q04659)

Evidence: physical interaction evidence used in manual assertion (ECO:0000353); intact:EBI-1378348
References: PMID 16418273, PMID 36151374